Other protein controlling the activity of the phosphorelay

Organism: Bacillus subtilis 168
Source: SubtiWiki functional category

Genes and their functions:
- phrA (BSU_12440): control of sporulation initiation
   product: phosphatase (rapA) inhibitor
- phrE (BSU_25840): control of sporulation initiation
   product: phosphatase (RapE) regulator
- phrH (BSU_06839): control of sporulation initiation
   product: secreted regulator of the activity of phosphatase rapH
   localization: secreted as hexapeptide TDRNTT [PMID 21908671], uptake by the (oppD-oppF)-(oppB-oppC)-oppA ABC transporter [PMID 21908671]
- ricA (BSU_17020): control of RNase Y activity, see Targets of the Y complex
   product: subunit of the regulatory iron-sulfur containing ricA-ricF-ricT complex
   reaction: the ricA-ricF-ricT complex acts as specificity factor for RNase Y-dependent processing of polycistronic mRNAs, see Targets of the Y complex [PMID 29794222]; the ricA-ricF-ricT complex stimulates spo0A phosphorylation in the phosphorelay [PMID 27501195]
   cofactors: one 4Fe-4S cluster (contributes to the co-ordination of the cluster (with ricF and ricT)) [PMID 31530674]
   localization: cytoplasm [PMID 35326384, 27501195]
- ricF (BSU_14990): control of RNase Y activity, see Targets of the Y complex
   product: subunit of the regulatory iron-sulfur containing ricA-ricF-ricT complex
   reaction: the ricA-ricF-ricT complex acts as specificity factor for RNase Y-dependent processing of polycistronic mRNAs, see Targets of the Y complex [PMID 29794222]; the ricA-ricF-ricT complex stimulates spo0A phosphorylation in the phosphorelay [PMID 27501195]
   cofactors: one 4Fe-4S cluster (contributes to the co-ordination of the cluster (with ricA and ricT)) [PMID 31530674]
   localization: cytoplasm [PMID 35326384, 27501195]
- ricT (BSU_00320): control of RNase Y activity, see Targets of the Y complex
   product: subunit of the regulatory iron-sulfur containing ricA-ricF-ricT complex
   reaction: the ricA-ricF-ricT complex acts as specificity factor for RNase Y-dependent processing of polycistronic mRNAs, see Targets of the Y complex [PMID 29794222]; the ricA-ricF-ricT complex stimulates spo0A phosphorylation in the phosphorelay [PMID 27501195]
   cofactors: two 4Fe-4S clusters (fully co-ordinates one cluster and contributes to the co-ordination of the second (with ricA and ricF)) [PMID 31530674, 28295778]
   localization: cytoplasm [PMID 35326384, 27501195]; cell membrane [PMID 35326384]; cell periphery, depending on RNase Y [PMID 29794222]

Parent categories: Lifestyles > Sporulation > phosphorelay
